LACS6, long-chain acyl-CoA synthetase 6 (Arabidopsis thaliana)
============================================================

Lipid-related gene in the LIPID MAPS Proteome Database (LMP010566). Gene ID 819767. UniProt Q8LPS1.

Synonyms: ATLACS6; F2O10.7; F2O10_7; LACS6; long-chain acyl-CoA synthetase 6
EC Number: 6.2.1.3
Summary: encode peroxisomal long-chain acyl-CoA synthetase (LACS) isozymes
Catalytic Activity: ATP + a long-chain fatty acid + CoA = AMP + diphosphate + an acyl-CoA. {ECO:0000269 PubMed:12177484, ECO:0000269 PubMed:12366803}.
Cofactor: Name=Mg(2+); Xref=ChEBI:CHEBI:18420; Evidence={ECO:0000250};
Disruption Phenotype: Seedlings of the lacs6 and lacs7 double mutant were arrested in postgerminative growth due to inability to mobilize fatty acids into beta-oxidation, a necessary process to pursue the development. {ECO:0000269 PubMed:14742880}.
Function: Activation of long-chain fatty acids for both synthesis of cellular lipids, and degradation via beta-oxidation. Preferentially uses palmitate, palmitoleate, oleate, linoleate and eicosenoate. Might play a regulatory role both in fatty acid import into glyoxysomes and in fatty acid beta-oxidation. Displays redundant function with LACS7 into the seed development process. {ECO:0000269 PubMed:12481085, ECO:0000269 PubMed:14742880}.
Induction: Up-regulated by ozone. {ECO:0000269 PubMed:16256065}.
Pathway: Lipid metabolism; fatty acid metabolism.
Similarity: Belongs to the ATP-dependent AMP-binding enzyme family. {ECO:0000305}.
Subcellular Location: Peroxisome {ECO:0000269 PubMed:12366803, ECO:0000269 PubMed:12481085}. Glyoxysome membrane {ECO:0000250}; Peripheral membrane protein {ECO:0000250}.
Tissue Specificity: Preferentially expressed in seeds and senescent leaves. {ECO:0000269 PubMed:16256065}.
KEGG pathways: Fatty acid biosynthesis; Fatty acid degradation; Peroxisome
GO function: ATP binding (IEA); long-chain fatty acid-CoA ligase activity (IDA)
GO process: fatty acid metabolic process (TAS); multicellular organismal development (IEA); response to ozone (IEP)
GO component: glyoxysome (IEA); membrane (IDA); peroxisome (IDA)
Domains: AMP-binding, conserved site; AMP-dependent synthetase/ligase